S1PR3 (Homo sapiens): relations recorded in Comparative Toxicogenomics Database
Gene-to-gene relations here were derived automatically, often by joining two papers through a shared chemical. They need not mean that one gene acts on the other.

S1PR3 controls expression of PTGS2 [PMID 18612546].
S1PR3 has its expression controlled by ESR2 [PMID 20404318]; NOG [PMID 27188386].
S1PR3 is affected by 1,1,1-Trichloro-2-(o-chlorophenyl)-2-(p-chlorophenyl)ethane [PMID 19371625]; 17beta-estradiol [PMID 19167446, 20404318, 28711546]; 5-aza-2'-deoxycytidine [PMID 17189669]; Aflatoxin B2 alpha [PMID 30157460]; Enterolactone [PMID 19167446]; N-Nitrosopyrrolidine [PMID 32234424]; N-methyl-4-phenylpyridinium [PMID 24399507, 24810058]; Resveratrol [PMID 19167446, 19371625]; S-(1,2-dichlorovinyl)-L-cysteine [PMID 35811015]; VPC 23019 [PMID 24420784]; aflatoxin B1 [PMID 22100608]; all-trans-retinoic acid [PMID 21934132]; aristolochic acid A [PMID 33212167]; belinostat [PMID 26272509, 27188386]; benzo[a]pyrene [PMID 20106945, 27901495, 30157460, 32234424]; bisphenol A [PMID 19371625, 30951980, 31601247]; cadmium dichloride [PMID 26472689]; cisplatin [PMID 27392435]; coumestrol [PMID 19167446]; cyclosporin A [PMID 20106945, 27989131]; daidzein [PMID 27424125]; daidzein 7-O-beta-D-glucoside [PMID 27424125]; dexamethasone [PMID 25047013]; diethylstilbestrol [PMID 19371625]; dioxygen [PMID 26516004].
S1PR3 is affected by dorsomorphin [PMID 27188386]; doxorubicin [PMID 29803840, 32289291]; entinostat [PMID 26272509, 27188386]; enzalutamide [PMID 30940724]; fingolimod hydrochloride [PMID 25980589]; fulvestrant [PMID 31601247]; genistein [PMID 19371625, 27424125]; genistein 7-O-beta-D-glucoside [PMID 27424125]; glycitein [PMID 27424125]; glycitin [PMID 27424125]; lipopolysaccharide [PMID 35811015]; methylisothiazolinone [PMID 31629900]; methylmercury chloride [PMID 28001369]; nickel atom [PMID 24768652, 25583101]; nickel sulfate [PMID 22714537]; panobinostat [PMID 26272509, 27188386]; paracetamol [PMID 25458485]; potassium chromate [PMID 22714537]; propionic acid [PMID 31526819]; simvastatin [PMID 18612546, 18981156]; sphingosine 1-phosphate [PMID 25980589]; torcetrapib [PMID 23228038]; trichostatin A [PMID 17189669, 24935251, 26272509, 27188386]; troglitazone [PMID 19140230]; urethane [PMID 28818685].
S1PR3 is affected by valproic acid [PMID 24896083, 24935251, 28001369, 29154799, 29427782]; vanadyl sulfate [PMID 16330358]; zearalenone [PMID 19371625].